MNXR164465: reaction in the MetaNetX namespace

Reaction: a reduced flavin (MNXM728238) + O2 (MNXM735438) + a 14alpha-hydroxymethylsteroid (MNXM743732) = an oxidized flavin (MNXM729100) + a 14alpha-formylsteroid (MNXM743733) + 2 H2O (WATER)
Not balanced or not checked.

The same reaction in each source database:
- MetaCyc RXN-19829: a 14alpha-hydroxymethylsteroid + dioxygen + a reduced [NADPH-hemoprotein reductase] => a 14alpha-formylsteroid + 2 H2O + an oxidized [NADPH-hemoprotein reductase]
